Reaction: N-acetyl-alpha-D-galactosamine 1-phosphate [side 1] = N-acetyl-alpha-D-galactosamine 1-phosphate [side 2]
Mass and charge balanced. Transport between compartments.
Compounds:
- N-acetyl-alpha-D-galactosamine 1-phosphate (MNXM1105799; chebi:61970), C8H14NO9P, charge -2, SMILES CC(=O)N[C@H]1[C@@H](OP(=O)([O-])[O-])O[C@H](CO)[C@H](O)[C@@H]1O

The same reaction in each source database:
- BiGG: N-Acetyl-D-galactosamine 1-phosphate [periplasm] = N-Acetyl-D-galactosamine 1-phosphate [extracellular]
- BiGG: N-Acetyl-D-galactosamine 1-phosphate [model boundary] = N-Acetyl-D-galactosamine 1-phosphate [extracellular]
- ModelSEED: N-Acetyl-D-galactosamine 1-phosphate [inside] = N-Acetyl-D-galactosamine 1-phosphate [outside]
- VMH: Type IIIA glycolipid [extracellular] => Type IIIA glycolipid [cytosol]
- VMH: Type IIIA glycolipid [Golgi] => Type IIIA glycolipid [cytosol]
- VMH: Type IIIAb [extracellular] => Type IIIAb [cytosol]
- VMH: Type IIIAb [Golgi] => Type IIIAb [cytosol]

Names: N-acetyl-D-galactosamine 1-phosphate transport via diffusion (extracellular to periplasm); N-Acetyl-D-galactosamine 1-phosphate exchange; ACGAL1Ptex; N-acetyl-D-galactosamine 1-phosphate transport via diffusion

Source identifiers: BiGG ACGAL1Ptex, BiGG EX_acgal1p_e, ModelSEED rxn08036, VMH ACGALFUCGALACGALFUC12GAL14ACGLCGALGLUSIDEte, VMH ACGALFUCGALACGALFUC12GAL14ACGLCGALGLUSIDEtg, VMH ACGALFUCGALACGALFUCGALACGLCGAL14ACGLCGALGLUSIDEte, VMH ACGALFUCGALACGALFUCGALACGLCGAL14ACGLCGALGLUSIDEtg
MetaNetX MNXR192386
